Glycolysis in Shigella boydii serotype 4 (strain Sb227)

Class: Carbohydrate degradation

Sub-pathway: D-glyceraldehyde 3-phosphate and glycerone phosphate from D-glucose
Step 2 of 4: Glucose-6-phosphate isomerase, gene pgi (SBO_4053), UniProt Q31TX1, EC 5.3.1.9
  alpha-D-glucose 6-phosphate = beta-D-fructose 6-phosphate [RHEA:11816]
  Location: Cytoplasm
  Function: Catalyzes the reversible isomerization of glucose-6-phosphate to fructose-6-phosphate.
  Evidence for the pathway: by sequence model
Step 3 of 4: ATP-dependent 6-phosphofructokinase isozyme 1, gene pfkA (SBO_3933), UniProt Q31U74, EC 2.7.1.11
  beta-D-fructose 6-phosphate + ATP = beta-D-fructose 1,6-bisphosphate + ADP + H(+) [RHEA:16109]
  Cofactors: Mg(2+)
  Regulation: Allosterically activated by ADP and other diphosphonucleosides, and allosterically inhibited by phosphoenolpyruvate.
  Location: Cytoplasm
  Evidence for the pathway: by sequence model

Sub-pathway: D-glyceraldehyde 3-phosphate from glycerone phosphate
Step 1 of 1: Triosephosphate isomerase, gene tpiA (SBO_3936), UniProt Q31U71, EC 5.3.1.1
  D-glyceraldehyde 3-phosphate = dihydroxyacetone phosphate [RHEA:18585]
  Location: Cytoplasm
  Evidence for the pathway: by sequence model

Sub-pathway: pyruvate from D-glyceraldehyde 3-phosphate
Step 2 of 5: Phosphoglycerate kinase, gene pgk (SBO_3067), UniProt Q31WI5, EC 2.7.2.3
  (2R)-3-phosphoglycerate + ATP = (2R)-3-phospho-glyceroyl phosphate + ADP [RHEA:14801]
  Location: Cytoplasm
  Evidence for the pathway: by sequence model
Step 3 of 5: 2,3-bisphosphoglycerate-dependent phosphoglycerate mutase, gene gpmA (SBO_0610), UniProt Q324G4, EC 5.4.2.11
  (2R)-2-phosphoglycerate = (2R)-3-phosphoglycerate [RHEA:15901]
  Evidence for the pathway: by sequence model
Step 3 of 5: Probable phosphoglycerate mutase GpmB, gene gpmB (SBO_4458), UniProt Q31SU3, EC 5.4.2.-
  (2R)-2-phosphoglycerate = (2R)-3-phosphoglycerate [RHEA:15901]
  Evidence for the pathway: by sequence model
Step 3 of 5: 2,3-bisphosphoglycerate-independent phosphoglycerate mutase, gene gpmI (SBO_3618), UniProt Q31V09, EC 5.4.2.12
  (2R)-2-phosphoglycerate = (2R)-3-phosphoglycerate [RHEA:15901]
  Cofactors: Mn(2+)
  Evidence for the pathway: by sequence model
Step 4 of 5: Enolase, gene eno (SBO_2660), UniProt Q31XL1, EC 4.2.1.11
  (2R)-2-phosphoglycerate = phosphoenolpyruvate + H2O [RHEA:10164]
  Cofactors: Mg(2+)
  Location: Cytoplasm. Secreted. Cell surface
  Function: Catalyzes the reversible conversion of 2-phosphoglycerate (2-PG) into phosphoenolpyruvate (PEP). It is essential for the degradation of carbohydrates via glycolysis.
  Evidence for the pathway: by sequence model
